Simplified representation of aryl hydrocarbon receptor (AhR) pathways
The Aryl Hydrocarbon Receptor in Asthma: Friend or Foe?. Odile Poulain-Godefroy, et al. Int J Mol Sci. 2020 Nov;21(22):8797. PMC7699852, F1

Simplified representation of aryl hydrocarbon receptor (AhR) pathways. AhR ligands (FICZ: 6-formylindolo [3,2-b]carbazole; TCDD: 2, 3, 7, 8-tetrachlorodibenzo-p-dioxin; PAH: polycyclic aromatic hydrocarbons) cross the plasmatic membrane and bind to AhR present in the cytoplasm. The presence of antagonists in the medium is susceptible to block the interaction with the agonists. The ligand-receptor complex translocates into the nucleus and the complex heterodimerizes with its partner ARNT (AhR Nuclear Translocator). The heterodimer binds specific DNA sequences located in the promoter regions of target genes known as xenobiotic response elements (XRE). Among target genes, CYP1A1 (Cytochrome P450, family 1, subfamily A, polypeptide 1) is a hallmark of AhR signalling. CYP1A1 protein is a member of the cytochrome P450 superfamily of enzymes which one of their roles is to degrade the AhR natural ligands. Numerous genes coding for pro-inflammatory and anti-inflammatory products are induced by this mechanism, which is referred to as the AhR genomic pathway. Non-genomic pathways are also described such as interactions of AhR with other transcription factors or modulation of calcium transport. Altogether these AhR pathways are able to control positively or negatively the immune response.

Text mining of the figure suggests these Homo sapiens genes: PAH, AHR, CYP1A1, ARNT, CTNNB1
